Ortholog: mitogen-activated protein kinase kinase kinase ANP1
KEGG ortholog K20606
Symbol: ANP1
EC: 2.7.11.25

[Pathways]
- MAPK signaling pathway - plant (map04016)

[Functional classification]
- KEGG Orthology (KO) > Brite Hierarchies > Protein families: metabolism > Protein kinases
- Enzymes > 2. Transferases > 2.7  Transferring phosphorus-containing groups > 2.7.11  Protein-serine/threonine kinases > 2.7.11.25  mitogen-activated protein kinase kinase kinase
- Protein kinases > Serine/threonine kinases: STE group > STE11 family

[Genes in model organisms]
- Arabidopsis thaliana (thale cress): NP1, NP2, NP3
- Oryza sativa japonica (Japanese rice): 4345595, 4346940

[Cross-references]
- GO: 0004709

[References]
- Nishihama R et al. Possible involvement of differential splicing in regulation of the activity of Arabidopsis ANP1 that is related to mitogen-activated protein kinase kinase kinases (MAPKKKs). Plant J 12:39-48 (1997) PMID:9263451
